Organism: Escherichia coli (strain K12 / MC4100 / BW2952)

Sub-pathway: L-glutamate 5-semialdehyde from L-glutamate
Step 1 of 2: Glutamate 5-kinase, gene proB (BWG_0224), UniProt C4ZT99, EC 2.7.2.11
  L-glutamate + ATP = L-glutamyl 5-phosphate + ADP [RHEA:14877]
  Location: Cytoplasm
  Function: Catalyzes the transfer of a phosphate group to glutamate to form L-glutamate 5-phosphate.
  Evidence for the pathway: by sequence model
Step 2 of 2: Gamma-glutamyl phosphate reductase, gene proA (BWG_0225), UniProt C4ZTA0, EC 1.2.1.41
  L-glutamate 5-semialdehyde + phosphate + NADP(+) = L-glutamyl 5-phosphate + NADPH + H(+) [RHEA:19541]
  Location: Cytoplasm
  Evidence for the pathway: by sequence model

Pathway: L-proline biosynthesis (amino-acid biosynthesis) in Escherichia coli (strain K12 / MC4100 / BW2952).
